alkaline protease secretion protein AprE (aprE, PA1247)

Organism: Pseudomonas aeruginosa PAO1
Location: Cytoplasmic Membrane
General function: secretion, transmembrane transport, protein transport, protein secretion
Specific function: protein transporter activity

Gene Ontology:
Component: membrane; Gram-negative-bacterium-type cell wall; integral component of membrane
Function: protein transporter activity
Process: secretion; transmembrane transport; protein transport; protein secretion